Pathway figure: HIV induction by PKC activators and HDAC and BET inhibitors: NFKB is sequestered in the cytoplasm by IKB
Paper: Emerging strategies to deplete the HIV reservoir. Nancie M. Archin, et al. Curr Opin Infect Dis. ;27(1):29-35. PMC4031321, FIGURE 1
Possible Homo sapiens genes, matched automatically to the figure's text: BRD2, E2F1, TF, CDK9, BRD4

Caption: HIV induction by PKC activators and HDAC and BET inhibitors: NFκB is sequestered in the cytoplasm by IκB. PKC activators such as Prostratin and Bryostatin induce HIV from latency through activation of the PKC/NFκB signaling pathway leading to degradation of IκB and translocation of NFκB to the nucleus where it binds to NFκB biding sites at the HIV LTR and activates transcription. HDACs are recruited to the HIV LTR by several different transcription factor complexes (designated here as TF for simplicity) and promote transcriptional repression of the HIV LTR in part by removing acetyl groups from the lysine tails of histones associated with the nucleosome bound provirus, thus increasing the tight interaction of histones with proviral DNA and thereby creating an environment less conducive for transcription. Inhibition of HDAC activities by compounds such as Vorinostat and Panobinostat lead to acetylation (AC) of lysine residues on histones tails resulting in a relaxation of the interaction of histones and DNA, facilitating the binding of positive transcription factors that induce HIV transcription initiation and elongation. Finally, inhibition of BET protein family members BRD2 and BRD4 by BET inhibitors such as JQ1 leads to HIV promoter activation through separate modes of action. BRD4 competes with Tat for the binding of PTEF-b (composed of CDK9 and cyclin T1). Inhibition of BRD4 allows enhanced Tat binding to PTEF-b and transactivation that is required for productive transcription elongation. Although less clear, it is hypothesized that inhibition of BRD2 may block recruitment of repressive transcription complexes (in exchange for activator complexes), thus promoting HIV transcription. BET, bromodomain extraterminal; BRD, bromodomain containing; HDAC, histone deacetylase; LTR, long terminal repeat; PKC, protein kinase C; PTEF-b, positive transcription elongation factor b.
